CD86 signalling
Organism: Homo sapiens
Source: CellChatDB v2

Ligand -> receptor pairs (+ joins subunits):
- CD86 -> CD28 (cell-cell contact; PMID 23954143)
- CD86 -> CTLA4 (cell-cell contact; PMID 23954143)

Ligand-side genes: CD86 (T-lymphocyte activation antigen CD86)
Receptor genes: CD28 (T-cell-specific surface glycoprotein CD28); CTLA4 (Cytotoxic T-lymphocyte protein 4)